Relations of Homo sapiens OCEL1 in Comparative Toxicogenomics Database, through Pathway Commons
Pathway Commons computed the links between genes from records about chemicals. Many just mean that two genes share a chemical or a treatment in the cited papers.

OCEL1 has its expression controlled by PPARA [PMID 19710929].
OCEL1 has its state changed by AQP7 [PMID 11972053, 32406909]; AQP9 [PMID 11972053, 19341753, 32406909]; AS3MT [PMID 28537708, 32406909]; CTSL [PMID 23968587, 32406909]; GSTO1 [PMID 16930657, 32406909]; PNP [PMID 12928150, 19248796, 32406909]; SLCO1B1 [PMID 16479312, 32406909].
OCEL1 is affected by 5-aza-2'-deoxycytidine [PMID 23300844]; Lactic Acid [PMID 30851411]; N(alpha)-methyl-L-tryptophan [PMID 31054353]; acrylamide [PMID 32763439]; aflatoxin B1 [PMID 20106945, 22100608, 27153756]; aristolochic acid A [PMID 33212167]; arsenite(3-) [PMID 32406909]; benzo[a]pyrene [PMID 27901495, 32234424]; calcitriol [PMID 21592394]; cisplatin [PMID 23300844, 27392435]; copper(II) sulfate [PMID 19549813]; cyclosporin A [PMID 20106945, 25562108]; hydrogen peroxide [PMID 20044591]; leflunomide [PMID 28988120]; menadione [PMID 20044591]; pirinixic acid [PMID 19710929]; silicon dioxide [PMID 25895662]; temozolomide [PMID 31758290]; tert-butyl hydroperoxide [PMID 15336504]; testosterone [PMID 21592394, 33359661]; valproic acid [PMID 25979313].
OCEL1 is in a complex with G3BP1.